Possible Homo sapiens genes, matched automatically to the figure's text: VHL, HIF3A, EPAS1, ARNT2, EXOSC3, HIF1A, ARNT

Caption: The associations (dissociations) are illustrated in red (blue).
Paper: Pathway Switching Explains the Sharp Response Characteristic of Hypoxia Response Network. Yihai Yu, et al. PLoS Comput Biol. 2007 Aug;3(8):e171. PMC1963493, Figure 6
Pathway figure: Pathway Switching Explains the Sharp Response Characteristic of Hypoxia Response Network
